Fructose and mannose metabolism in Acinetobacter baumannii AB5075
Subsystem of Curated model of A. baumannii AB5075 (BioModels MODEL2406250009), a genome-scale metabolic model of Acinetobacter baumannii AB5075. It holds 11 reactions and 4 genes.
The model assigns no subsystems; reactions are grouped by the KEGG pathway of their KEGG reaction, so a group may be only a fragment of its pathway.

reaction | equation | compartment | EC | gene rule | PMID
Hexokinase (D-mannose:ATP) | ATP + D-Mannose -> ADP + H+ + D-Mannose 6-phosphate | cytosol | 2.7.1.7, 2.7.1.1 | - | -
Phosphomannomutase | D-Mannose 1-phosphate <-> D-Mannose 6-phosphate | cytosol | 5.4.2.8 | ABUW_3041 or ABUW_3815 | -
Hexokinase (D-fructose:ATP) | ATP + D-Fructose -> ADP + D-Fructose 6-phosphate + H+ | cytosol | 2.7.1.4, 2.7.1.1 | - | -
Mannitol-1-phosphate 5-dehydrogenase | D-Mannitol 1-phosphate + NAD+ <-> D-Fructose 6-phosphate + H+ + NADH | cytosol | 1.1.1.17 | - | -
Sorbitol-6-phosphate dehydrogenase | NAD+ + D-Sorbitol 6-phosphate <-> D-Fructose 6-phosphate + H+ + NADH | cytosol | 1.1.1.140 | - | -
L-rhamnose isomerase | L-Rhamnose <-> L-Rhamnulose | cytosol | 5.3.1.14 | - | -
Rhamnulokinase | ATP + L-Rhamnulose -> ADP + H+ + L-Rhamnulose 1-phosphate | cytosol | 2.7.1.5 | - | -
Rhamnulose-1-phosphate aldolase | L-Rhamnulose 1-phosphate <-> Dihydroxyacetone phosphate + L-Lactaldehyde | cytosol | 4.1.2.19 | - | -
Triose-phosphate isomerase | Dihydroxyacetone phosphate <-> Glyceraldehyde 3-phosphate | cytosol | 5.3.1.1 | ABUW_3548 | -
GDP-mannose phyrophosphatase | GDP-D-mannose + H2O -> GMP + 2 H+ + D-Mannose 1-phosphate | cytosol | 3.6.1.21, 3.6.1.- | - | -
Mannose-1-phosphate guanylyltransferase (GDP) | GDP + H+ + D-Mannose 1-phosphate -> GDP-D-mannose + Phosphate | cytosol | 2.7.7.22 | ABUW_2265 | -